Pathway: S-adenosyl-L-methionine biosynthesis
Organism: Petrotoga mobilis (strain DSM 10674 / SJ95)

Class: Amino-acid biosynthesis

Sub-pathway: S-adenosyl-L-methionine from L-methionine
Step 1 of 1: S-adenosylmethionine synthase, gene metK (Pmob_1383), UniProt A9BHX2, EC 2.5.1.6
  L-methionine + ATP + H2O = S-adenosyl-L-methionine + phosphate + diphosphate [RHEA:21080]
  Cofactors: Mg(2+), K(+)
  Location: Cytoplasm
  Evidence for the pathway: by sequence model
